Organism: Bos taurus
Type: enzyme
EC: 3.1.27.-
General function: Involved in actin binding
Specific function: Binds to actin on the surface of endothelial cells; once bound, angiogenin is endocytosed and translocated to the nucleus. Stimulates ribosomal RNA synthesis including that containing the initiation site sequences of 45S rRNA. Cleaves tRNA within anticodon loops to produce tRNA-derived stress-induced fragments (tiRNAs) which inhibit protein synthesis and triggers the assembly of stress granules (SGs) (By similarity). Angiogenin induces vascularization of normal and malignant tissues. Angiogenic activity is regulated by interaction with RNH1 in vivo. Has very low ribonuclease activity.

Associated metabolites:
Heparin

Protein: Angiogenin-1 (gene ANG1, UniProt P10152, BMDBP00230)